EC 3.1.2.2: palmitoyl-CoA hydrolase (BRENDA) (part 1 of 5)
BRENDA pathways: acetate fermentation; acetyl CoA biosynthesis; arachidonate biosynthesis; lipid metabolism
KEGG pathways: Benzoate degradation; Biosynthesis of secondary metabolites; Biosynthesis of unsaturated fatty acids; Fatty acid biosynthesis; Fatty acid elongation; Microbial metabolism in diverse environments; Primary bile acid biosynthesis; Pyruvate metabolism; Ubiquinone and other terpenoid-quinone biosynthesis
MetaCyc pathways: (R)- and (S)-3-hydroxybutanoate biosynthesis (engineered); 2-oxobutanoate degradation II; 4-chlorobenzoate degradation; 4-hydroxybenzoate biosynthesis III (plants); L-valine degradation III (oxidative Stickland reaction); bacterial bioluminescence; benzoate biosynthesis I (CoA-dependent, beta-oxidative); cutin biosynthesis; gamma-butyrobetaine degradation I; monoacylglycerol metabolism (yeast); oleate biosynthesis I (plants); oleate biosynthesis II (animals and fungi); palmitoleate biosynthesis IV (fungi and animals); salicylate biosynthesis III; sporopollenin precursors biosynthesis; stearate biosynthesis I (animals); stearate biosynthesis III (fungi); suberin monomers biosynthesis; tetradecanoate biosynthesis (mitochondria); vernolate biosynthesis III

Berge, R.K.; Dossland, B. Differences between microsomal and mitochondrial-matrix palmitoyl-coenzyme A hydrolase, and palmitoyl-L-carnitine hydrolase from rat liver (1979), Biochem. J., 181, 119-125.
Organisms: Rattus norvegicus
Natural substrates and products: palmitoyl-CoA + H2O -> CoA + palmitate
Substrates and products: acetyl-CoA + H2O -> CoA + acetate; acyl-CoA + H2O -> CoA + a carboxylate (long-chain fatty-acyl-CoA); cholesteryl oleate + H2O -> cholesterol + oleate; dipalmitoylglycero-3-phosphocholine + H2O -> ?; dodecanoyl-CoA + H2O -> CoA + dodecanoate (i.e. lauroyl-CoA); hexadecanoyl-CoA + H2O -> CoA + hexadecanoate (best substrate); hexadecanoyl-CoA + H2O -> CoA + hexadecanoate (i.e. palmitoyl-CoA); octadecanoyl-CoA + H2O -> CoA + octadecanoate (i.e. stearoyl-CoA); oleoyl-CoA + H2O -> CoA + oleate; tetradecanoyl-CoA + H2O -> CoA + tetradecanoate (i.e. myristoyl-CoA); tripalmitoylglycerol + H2O -> ?
Metals and ions: K+; Mg2+ (stimulates the mitochondrial enzyme by 0.5mM)
Activators (+): 3-hydroxybutyrate (stimulates the mitochondrial-matrix enzyme activity); ADP (stimulates the microsomal activity); ATP (stimulates the microsomal activity); citrate; cyanide; cysteine; dithiothreitol (stimulation of the microsomal enzyme); EDTA (stimulates the activity of the mitochondrial enzyme above 2 mM); FAD (stimulates the activity of the mitochondrial-matrix enzyme up to 0.4 mM); FMN (stimulates the microsomal activity); fumarate (stimulates the microsomal activity); malate (stimulates the mitochondrial-matrix enzyme activity); NAD+ (stimulates the microsomal activity); nicotinic acid (stimulates the microsomal activity); riboflavin; succinate (stimulates the mitochondrial-matrix enzyme activity)
Inhibitors (-): ADP (inhibits the mitochondrial-matrix enzyme); ATP (inhibits the mitochondrial-matrix enzyme); beta-hydroxybutyrate (moderately inhibits the microsomal enzyme activity); Ca2+ (inhibits the microsomal enzyme); Co2+ (slightly inhibits the mitochondrial enzyme); Cu2+; EDTA (inhibits the activity of the mitochondrial enzyme at concentrations of 0.5 mM); F-; FAD (slightly inhibits the microsomal enzyme); FMN (inhibits the mitochondrial-matrix enzyme activity); fumarate (inhibits the mitochondrial-matrix enzyme activity); KCl (inhibits the mitochondrial enzyme above 125 mM); Mg2+ (inhibits the microsomal enzyme, at higher concentrations also the mitochondrial enzyme); Mn2+; NAD+ (inhibits the mitochondrial-matrix enzyme); nicotinic acid (inhibits the mitochondrial-matrix enzyme activity); NO3-; Pb2+ (slightly inhibits the mitochondrial enzyme); SO42-; Triton X-100; Zn2+
KM: 0.017 mM for hexadecanoyl-CoA; 0.047 mM for hexadecanoyl-CoA (for the microsomal enzyme)
Specific activity: 0.063 µmol/min/mg
Localisation: microsome; mitochondrion
Source tissue: liver
pH optimum: 7-8.2
Temperature optimum: 50 °C
Thermal stability: 35 °C (stable); 45 °C (microsomal enzyme: stable, mitochondrial enzyme: unstable)
Stability: thawing and freezing inactivates

Berge, R.K.; Slinde, E.; Farstad, M. Intracellular localization of long-chain acyl-coenzyme A hydrolase and acyl-L-carnitine hydrolase in brown adipose tissue from guinea pigs (1979), Biochem. J., 182, 347-351.
Organisms: Cavia porcellus
Specific activity: 0.021 µmol/min/mg
Localisation: mitochondrion
Source tissue: brown adipose tissue

Mentlein, R.; Suttorp, M.; Heymann, E. Specificity of purified monoacylglycerol lipase, palmitoyl-CoA hydrolase, palmitoyl-carnitine hydrolase, and nonspecific carboxylesterase from rat liver microsomes (1984), Arch. Biochem. Biophys., 228, 230-246.
Organisms: Rattus norvegicus
Natural substrates and products: palmitoyl-CoA + H2O -> CoA + palmitate
Substrates and products: hexadecanoyl-CoA + H2O -> CoA + hexadecanoate (i.e. palmitoyl-CoA)
Localisation: microsome
Source tissue: liver
pH range: 6-10

Mentlein, R.; Rix-Matzen, H.; Heymann, E. Subcellular localization of non-specific carboxylesterases, acylcarnitine hydrolase, monoacylglycerol lipase and palmitoyl-CoA hydrolase in rat liver (1988), Biochim. Biophys. Acta, 964, 319-328.
Organisms: Rattus norvegicus
Inhibitors (-): bis-(4-nitrophenyl) phosphate
Localisation: mitochondrion
Source tissue: liver

Berge, R.K.; Farstad, M. Dual localization of long-chain acyl-CoA hydrolase in rat liver: one in the microsomes and one in the mitochondrial matrix (1979), Eur. J. Biochem., 95, 89-97.
Organisms: Rattus norvegicus
Natural substrates and products: palmitoyl-CoA + H2O -> CoA + palmitate
Substrates and products: hexadecanoyl-CoA + H2O -> CoA + hexadecanoate (i.e. palmitoyl-CoA)
Activators (+): dithiothreitol; L-carnitine (activates at low concentrations)
Inhibitors (-): D-carnitine (inhibits at concentrations over 6 mM); L-carnitine (inhibits at concentrations over 6 mM); Mn2+
KM: 0.015 mM for hexadecanoyl-CoA
Localisation: microsome; mitochondrion
Source tissue: liver
pH optimum: 8

Bronfman, M.; Leighton, F. Carnitine acyltransferase and acyl-coenzyme A hydrolase activities in human liver. Quantitative analysis of their subcellular localization (1984), Biochem. J., 224, 721-730.
Organisms: Homo sapiens, Rattus norvegicus
Natural substrates and products: palmitoyl-CoA + H2O -> CoA + palmitate [Homo sapiens, Rattus norvegicus]
Substrates and products: acetyl-CoA + H2O -> CoA + acetate [Homo sapiens, Rattus norvegicus]; dodecanoyl-CoA + H2O -> CoA + dodecanoate (i.e. lauroyl-CoA) [Homo sapiens, Rattus norvegicus]; hexadecanoyl-CoA + H2O -> CoA + hexadecanoate (i.e. palmitoyl-CoA) [Homo sapiens, Rattus norvegicus]; n-butyryl-CoA + H2O -> CoA + n-butanoate [Homo sapiens]; oleoyl-CoA + H2O -> CoA + oleate [Homo sapiens, Rattus norvegicus]
Localisation: mitochondrion [Homo sapiens, Rattus norvegicus]; peroxisome [Homo sapiens, Rattus norvegicus]
Source tissue: liver [Homo sapiens, Rattus norvegicus]

Mukherjee, J.J.; Jay, F.T.; Choy, P.C. Purification, characterization and modulation of a microsomal carboxylesterase in rat liver for the hydrolysis of acyl-CoA (1993), Biochem. J., 295, 81-86.
Organisms: Rattus norvegicus
Natural substrates and products: palmitoyl-CoA + H2O -> CoA + palmitate
Substrates and products: 4-nitrophenyl acetate + H2O -> 4-nitrophenol + acetate; acyl-CoA + H2O -> CoA + a carboxylate (long-chain fatty-acyl-CoA); hexadecanoyl-CoA + H2O -> CoA + hexadecanoate (best substrate); hexadecanoyl-CoA + H2O -> CoA + hexadecanoate (i.e. palmitoyl-CoA); octadecanoyl-CoA + H2O -> CoA + octadecanoate (i.e. stearoyl-CoA); oleoyl-CoA + H2O -> CoA + oleate
Activators (+): lysophosphatidylcholine; lysophosphatidylethanolamine; phosphatidylcholine; phosphatidylethanolamine
Inhibitors (-): cardiolipin; lysophosphatidic acid
KM: 0.017 mM for hexadecanoyl-CoA
Specific activity: 3.1 µmol/min/mg; 66.7 µmol/min/mg
Localisation: microsome
Source tissue: liver
Subunits: x * 56000, SDS-PAGE
Molecular weight: 56000 Da (x * 56000, SDS-PAGE); 64000 Da (gel filtration)
Storage: -70°C in the presence of 20% glycerol over 1 month

Estrada, P.; Acebal, C.; Bauluz, C.; Casals, C.; Arche, R. Influence of temperature on stability and activity of lysolecithin acyltransferase and acyl-CoA hydrolase from rabbit lung (1984), Biochem. Int., 8, 339-346.
Organisms: Oryctolagus cuniculus
Substrates and products: acyl-CoA + H2O -> CoA + a carboxylate
Localisation: microsome
Source tissue: lung

Alexson, S.E.H.; Svensson, L.T.; Nedergaard, J. NADH-sensitive propionyl-CoA hydrolase in brown adipose tissue mitochondria of the rat (1989), Biochim. Biophys. Acta, 1005, 13-19.
Organisms: Rattus norvegicus
Substrates and products: acyl-CoA + H2O -> CoA + a carboxylate (broad specificity for medium-chain to long-chain acyl-CoA)
Activators (+): cold acclimation induces enzyme activity
Inhibitors (-): NADH (no inhibition)
Specific activity: 0.003-0.009 µmol/min/mg (partially purified enzyme, medium- and long chain fatty acid hydrolase activity)
Localisation: cytosol; mitochondrion (matrix)
Source tissue: brown adipose tissue
Molecular weight: 100000 Da (gel filtration); 100000 Da (below)
pH optimum: 7.4 (assay at)
Purification: partial

Wilcke, M.; Alexson, S.E.H. Characterization of acyl-CoA thioesterase activity in isolated rat liver peroxisomes. Partial purification and characterization of a long-chain acyl-CoA thioesterase (1994), Eur. J. Biochem., 222, 803-811.
Organisms: Rattus norvegicus
Natural substrates and products: palmitoyl-CoA + H2O -> CoA + palmitate
Substrates and products: acyl-CoA + H2O -> CoA + a carboxylate; hexadecanoyl-CoA + H2O -> CoA + hexadecanoate (i.e. palmitoyl-CoA); octadecanoyl-CoA + H2O -> CoA + octadecanoate (i.e. stearoyl-CoA); propionyl-CoA + H2O -> CoA + propionate; tetradecanoyl-CoA + H2O -> CoA + tetradecanoate (i.e. myristoyl-CoA)
Activators (+): di(2-ethylhexyl)phthalate (induces the mitochondrial enzyme by 10fold)
Inhibitors (-): albumin
Localisation: cytosol; microsome; mitochondrion; peroxisome
Source tissue: liver
Subunits: monomer (1 * 40000, SDS-PAGE)
Molecular weight: 40000 Da (1 * 40000, SDS-PAGE)
Purification: 260fold; partial

Srere, P.A.; Seubert, W.; Lynen, F. Palmityl coenzyme A deacylase (1959), Biochim. Biophys. Acta, 33, 313-318.
Organisms: Rattus norvegicus, Sus scrofa
Source tissue: brain [Rattus norvegicus, Sus scrofa]; kidney [Rattus norvegicus]; liver [Rattus norvegicus]
Purification: 9.7fold [Sus scrofa]

Barnes jr., E.M.; Wakil, S.J. Studies on the mechanism of fatty acid synthesis. XIX. Preparation and general properties of palmityl thioesterase (1968), J. Biol. Chem., 243, 2955-2962.
Organisms: Columba sp., Escherichia coli
Natural substrates and products: palmitoyl-CoA + H2O -> CoA + palmitate [Escherichia coli]
Substrates and products: dodecanoyl-CoA + H2O -> CoA + dodecanoate (i.e. lauroyl-CoA) [Escherichia coli]; hexadecanoyl-CoA + H2O => CoA + hexadecanoate (i.e. palmitoyl-CoA) [Escherichia coli]; octadecanoyl-CoA + H2O -> CoA + octadecanoate (i.e. stearoyl-CoA) [Escherichia coli]; oleoyl-CoA + H2O -> CoA + oleate [Escherichia coli]; palmitoleoyl-CoA + H2O -> CoA + palmitoleoate [Escherichia coli]; tetradecanoyl-CoA + H2O -> CoA + tetradecanoate (i.e. myristoyl-CoA) [Escherichia coli]; vaccenoyl-CoA + H2O -> CoA + vaccenoate (cis-isomer) [Escherichia coli]
Inhibitors (-): diisopropylfluorophosphate (at 0.01 mM inhibition of 95% after 40 min.) [Escherichia coli]
Specific activity: 3.7 µmol/min/mg [Escherichia coli]
Source tissue: liver [Columba sp.]
Subunits: dimer [Escherichia coli]
Molecular weight: 20000 Da (sedimentation velocity) [Escherichia coli]
Storage: -20°C over 1 month [Escherichia coli]
Purification: 260fold [Escherichia coli]

Bonner, W.M.; Bloch, K. Purification and properties of fatty acyl thioesterase I from Escherichia coli (1972), J. Biol. Chem., 247, 3123-3133.
Organisms: Escherichia coli
Natural substrates and products: palmitoyl-CoA + H2O -> CoA + palmitate
Substrates and products: acyl-CoA + H2O -> CoA + a carboxylate (long-chain fatty-acyl-CoA); decanoyl-CoA + H2O -> CoA + decanoate; hexadecanoyl-CoA + H2O -> CoA + hexadecanoate (i.e. palmitoyl-CoA); hexanoyl-CoA + H2O -> CoA + hexanoate; octadecanoyl-CoA + H2O -> CoA + octadecanoate (i.e. stearoyl-CoA); oleoyl pantetheine + H2O -> oleate + pantetheine; oleoyl-CoA + H2O -> CoA + oleate; oleyl-[acyl-carrier protein] + H2O -> oleate + acyl-carrier protein; palmitoleoyl-CoA + H2O -> CoA + palmitoleoate; tetradecanoyl-CoA + H2O -> CoA + tetradecanoate (i.e. myristoyl-CoA); vaccenoyl-CoA + H2O -> CoA + vaccenoate (cis-isomer)
Inhibitors (-): 2,4-dinitrofluorobenzene (inhibits very slowly); iodoacetamide; methylene blue (photooxidation)
KM: 0.00013-0.006 mM for fatty-acyl-CoA thioester
Specific activity: 320 µmol/min/mg
Subunits: tetramer (4 * 30000, SDS-PAGE)
Molecular weight: 30000 Da (4 * 30000, SDS-PAGE); 122000 Da (gel filtration, thioesterase I)
pH optimum: 8.4
pH range: 7-9.8
Purification: 8400fold

Kurooka, S.; Hosoki, K.; Yoshimura, Y. Some properties of long fatty acyl-coenzyme A thioesterase in rat organs (1972), J. Biochem., 71, 625-634.
Organisms: Rattus norvegicus
Substrates and products: acyl-CoA + H2O -> CoA + a carboxylate (long-chain fatty-acyl-CoA)
KM: 0.00013-0.006 mM for fatty-acyl-CoA thioester
Specific activity: 0.26 µmol/min/mg
Localisation: cytosol; microsome; mitochondrion
Source tissue: brain; erythrocyte; heart; kidney; liver; spleen; testis
Molecular weight: 50000 Da (sucrose density gradient centrifugation); 100000 Da (gel filtration)
pH optimum: 8-8.5
pH range: 7.5-9
Temperature optimum: 37 °C
Storage: -20°C over 1 month
Purification: 40-60fold

Vance, D.E.; Esders, T.W.; Bloch, K. On the role of a palmityl thioesterase in fatty acid elongation (1973), J. Biol. Chem., 248, 2310-2316.
Organisms: Mycolicibacterium phlei
Natural substrates and products: palmitoyl-CoA + H2O -> CoA + palmitate
Substrates and products: acyl-CoA + H2O -> CoA + a carboxylate (long-chain fatty-acyl-CoA); decanoyl-CoA + H2O -> CoA + decanoate; hexadecanoyl-CoA + H2O -> CoA + hexadecanoate (i.e. palmitoyl-CoA); octadecanoyl-CoA + H2O -> CoA + octadecanoate (i.e. stearoyl-CoA)
Activators (+): Elongation factor (chain elongation)
Molecular weight: 10500 Da (gel filtration)
Purification: 46fold

Barnes jr., E.M. Long-chain fatty acyl thioesterases I and II from Escherichia coli (1975), Methods Enzymol., 35, 102-109.
Organisms: Escherichia coli
Natural substrates and products: palmitoyl-CoA + H2O -> CoA + palmitate
Substrates and products: dodecanoyl-CoA + H2O -> CoA + dodecanoate (i.e. lauroyl-CoA); hexadecanoyl-CoA + H2O => CoA + hexadecanoate (i.e. palmitoyl-CoA); octadecanoyl-CoA + H2O -> CoA + octadecanoate (i.e. stearoyl-CoA); oleoyl-CoA + H2O -> CoA + oleate; palmitoleoyl-CoA + H2O -> CoA + palmitoleoate; tetradecanoyl-CoA + H2O -> CoA + tetradecanoate (i.e. myristoyl-CoA); vaccenoyl-CoA + H2O -> CoA + vaccenoate (cis-isomer)
Inhibitors (-): diisopropylfluorophosphate (1 mM DFP at 40 min at 25°C produces a 95% inhibition at palmityl thioesterase I); PMSF (less effective than DFP, produces a 27% loss of activity under similar conditions)
Specific activity: 3.7 µmol/min/mg
Molecular weight: 20000 Da; 20000-23000 Da (gel filtration); 90000 Da (gel filtration, palmityl thioesterase II)
pH optimum: 8.5
pH range: 7-8.5
Stability: bovine serum albumin stabilizes
Storage: -20°C over 1 month
Purification: 20fold, palmityl thioesterase II, palmityl thioesterase I; 260fold

Kumar, S. Functional deacylases of pigeon liver fatty acid synthetase complex (1975), J. Biol. Chem., 250, 5150-5158.
Organisms: Columba sp.
Substrates and products: hexanoyl-CoA + H2O -> CoA + hexanoate; malonyl-CoA + H2O -> CoA + malonate
Source tissue: liver
Molecular weight: 500000 Da (multienzyme complex)
pH range: 6-8

Bonser, R.W.; Lunt, G.G. The long-chain fatty acyl-coenzyme A hydrolase activity of rat cerebral cortex (1976), Biochem. Soc. Trans., 4, 321-324.
Organisms: Rattus norvegicus
Natural substrates and products: palmitoyl-CoA + H2O -> CoA + palmitate
Substrates and products: hexadecanoyl-CoA + H2O -> CoA + hexadecanoate (i.e. palmitoyl-CoA); oleoyl-CoA + H2O -> CoA + oleate
Inhibitors (-): bovine serum albumin; Ca2+; Mg2+
KM: 0.0014 mM for oleoyl-CoA; 0.0014 mM for hexadecanoyl-CoA
Localisation: mitochondrion
Source tissue: cerebral cortex
pH optimum: 8-8.5

Fisher, S.K.; Rowe, C.E. Acylation of lysophosphatidylcholine by subcellular fractions of guinea-pig cerebral cortex: subcellular distributions of acyl-coenzyme A synthetase and acyl-coenzyme A hydrolase (1978), Biochem. Soc. Trans., 6, 101.
Organisms: Cavia porcellus
Substrates and products: oleoyl-CoA + H2O -> CoA + oleate
Activators (+): 1-acyl-sn-glycero-3-phosphocholine (0.5 mM stimulates acylation 3-9fold)
Inhibitors (-): bovine serum albumin
KM: 0.012 mM for hexadecanoyl-CoA
Localisation: microsome; mitochondrion
Source tissue: cerebral cortex

Berge, R.K.; Farstad, M. Purification and characterization of long-chain acyl-CoA hydrolase from rat liver mitochondria (1979), Eur. J. Biochem., 96, 393-401.
Organisms: Rattus norvegicus
Natural substrates and products: palmitoyl-CoA + H2O -> CoA + palmitate
Substrates and products: acyl-CoA + H2O -> CoA + a carboxylate (long-chain fatty-acyl-CoA); decanoyl-CoA + H2O -> CoA + decanoate; dodecanoyl-CoA + H2O -> CoA + dodecanoate (i.e. lauroyl-CoA); hexadecanoyl-CoA + H2O -> CoA + hexadecanoate (i.e. palmitoyl-CoA); octadecanoyl-CoA + H2O -> CoA + octadecanoate (i.e. stearoyl-CoA); oleoyl-CoA + H2O -> CoA + oleate; tetradecanoyl-CoA + H2O -> CoA + tetradecanoate (i.e. myristoyl-CoA)
Activators (+): Triton X-100 (prevents inhibition together with serum albumin)
Inhibitors (-): Mn2+; sodium deoxycholate
KM: 0.0008 mM for hexadecanoyl-CoA
Localisation: mitochondrion
Source tissue: liver
Molecular weight: 19000 Da (gel filtration)
pH optimum: 8-8.5
Stability: bovine serum albumin stabilizes; glycerol and palmitoyl-CoA stabilize
Storage: -20°C over 1 month
Purification: 52.6fold

Berge, R.K. Purification and characterization of a long-chain acyl-CoA hydrolase from rat liver microsomes (1979), Biochim. Biophys. Acta, 574, 321-333.
Organisms: Rattus norvegicus
Natural substrates and products: palmitoyl-CoA + H2O -> CoA + palmitate
Substrates and products: acyl-CoA + H2O -> CoA + a carboxylate (long-chain fatty-acyl-CoA); dodecanoyl-CoA + H2O -> CoA + dodecanoate (i.e. lauroyl-CoA); hexadecanoyl-CoA + H2O -> CoA + hexadecanoate (best substrate); hexadecanoyl-CoA + H2O -> CoA + hexadecanoate (i.e. palmitoyl-CoA); octadecanoyl-CoA + H2O -> CoA + octadecanoate (i.e. stearoyl-CoA); oleoyl-CoA + H2O -> CoA + oleate; tetradecanoyl-CoA + H2O -> CoA + tetradecanoate (i.e. myristoyl-CoA)
Activators (+): dithiothreitol; Triton X-100
Inhibitors (-): acetyl-CoA; KCl; Mg2+ (0.5 mM gives 40% inhibition); Mn2+ (0.2 mM gives 60% inhibition); N-ethylmaleimide (0.001 mM gives 50% inhibition); NaCl; p-hydroxymercuribenzoate (0.005 mM gives 50% inhibition)
Ki: 0.001 mM for N-ethylmaleimide
KM: 0.0001 mM for hexadecanoyl-CoA
Specific activity: 1.15 µmol/min/mg
Localisation: microsome
Source tissue: liver
Subunits: x * 35000, SDS-PAGE
Molecular weight: 35000 Da (x * 35000, SDS-PAGE)
pH optimum: 6.9; 7.5-8; 7.8-8.2
pH range: 7.8-8.2
Storage: -20°C over 1 month; -80°C for several months without notable loss of activity

Ohkawa, I.; Shiga, S.; Kageyama, M. An esterase on the outer membrane of Pseudomonas aeruginosa for the hydrolysis of long chain acyl esters (1979), J. Biochem., 86, 643-656.
Organisms: Pseudomonas aeruginosa
Natural substrates and products: palmitoyl-CoA + H2O -> CoA + palmitate
Substrates and products: 4-nitrophenyl butyrate + H2O -> 4-nitrophenol + butyrate; 4-nitrophenyl decanoate + H2O -> 4-nitrophenol + decanoate; acyl-CoA + H2O -> CoA + a carboxylate (long-chain fatty-acyl-CoA); DL-palmitoyl carnitine + H2O -> palmitate + DL-carnitine; dodecanoyl-CoA + H2O -> CoA + dodecanoate (i.e. lauroyl-CoA); hexadecanoyl-CoA + H2O -> CoA + hexadecanoate (i.e. palmitoyl-CoA); monolauroyl sucrose + H2O -> lauroate + sucrose; monopalmitoyl sucrose + H2O -> palmitate + sucrose; octadecanoyl-CoA + H2O -> CoA + octadecanoate (i.e. stearoyl-CoA); oleoyl-CoA + H2O -> CoA + oleate; polyoxyethylene sorbitan monooleate + H2O -> ?
Activators (+): acetone; ethanol
Inhibitors (-): bovine serum albumin; Mg2+; oleic acid; SDS; Triton X-100
Specific activity: 280 µmol/min/mg
Localisation: cytosol; outer membrane
Variants: mutant PML1551 deficient in OM esterase activity
Subunits: x * 55000, SDS-PAGE
Molecular weight: 55000 Da (x * 55000, SDS-PAGE)
pH optimum: 8.5
Purification: 690fold

Knauer, T.E. Factors affecting the activity and stability of the palmitoyl-coenzyme A hydrolase of rat brain (1979), Biochem. J., 179, 515-523.
Organisms: Rattus norvegicus
Natural substrates and products: palmitoyl-CoA + H2O -> CoA + palmitate
Substrates and products: acyl-CoA + H2O => CoA + a carboxylate (long-chain fatty-acyl-CoA); hexadecanoyl-CoA + H2O => CoA + hexadecanoate (i.e. palmitoyl-CoA)
Inhibitors (-): 5,5'-dithiobis(2-nitrobenzoate); Hg2+; Mg2+; p-hydroxymercuribenzoate
Localisation: mitochondrion
Source tissue: brain
Molecular weight: 70000 Da (gel filtration); 130000 Da (gel filtration, glycerol is included in the eluting buffer)
pH optimum: 7.5
Storage: -50°C over 2 months; 0°C, unstable

Hagen, L.E.; Berge, R.R.; Bakken, A.; Farstad, M. Effects of ethanol and protein dilution on microsomal palmitoyl-CoA hydrolase activity assayed by different methods (1980), FEBS Lett., 110, 205-208.
Organisms: Rattus norvegicus
Natural substrates and products: palmitoyl-CoA + H2O -> CoA + palmitate
Substrates and products: hexadecanoyl-CoA + H2O -> CoA + hexadecanoate (i.e. palmitoyl-CoA)
Inhibitors (-): ethanol
Specific activity: 0.205 µmol/min/mg
Localisation: microsome
Source tissue: liver

Knauer, T.E.; Gureck, J.J.; Knauer, G.R. Substrate stabilization of the palmitoyl-coenzyme A hydrolase activity of rat submaxillary gland (1980), Biochem. J., 187, 269-272.
Organisms: Rattus norvegicus
Inhibitors (-): bovine serum albumin
Specific activity: 1.695 µmol/min/mg
Localisation: microsome
Source tissue: submandibular gland
Molecular weight: 45000 Da (sucrose density gradient centrifugation); 130000 Da (gel filtration, glycerol is included in the eluting buffer)
pH optimum: 7.4
Thermal stability: 60 °C (unstable)
Stability: glycerol and palmitoyl-CoA stabilize; serum albumin stabilizes

Joyard, J.; Stumpf, P.K. Characterization of an acyl-coenzyme A thioesterase associated with the envelope of spinach chloroplasts (1980), Plant Physiol., 65, 1039-1043.
Organisms: Spinacia oleracea
Substrates and products: decanoyl-CoA + H2O -> CoA + decanoate; dodecanoyl-CoA + H2O -> CoA + dodecanoate (i.e. lauroyl-CoA); hexadecanoyl-CoA + H2O -> CoA + hexadecanoate (i.e. palmitoyl-CoA); octadecanoyl-CoA + H2O -> CoA + octadecanoate (i.e. stearoyl-CoA); oleoyl-CoA + H2O -> CoA + oleate (just slowly hydrolyzed); tetradecanoyl-CoA + H2O -> CoA + tetradecanoate (i.e. myristoyl-CoA)
Activators (+): bovine serum albumin
Inhibitors (-): Ca2+ (10 mM inhibits the enzyme by 30-35%); Mg2+ (10 mM inhibits the enzyme by 30-35%); oleic acid (1 mM inhibits by 90%); palmitic acid (1 mM inhibits by 30%); unsaturated fatty acids
Localisation: chloroplast; peroxisome
pH optimum: 9
Storage: -20°C over 1 month

Berge R.K. Physiochemical properties of the long-chain-acyl-CoA hydrolase from rat liver microsomes (1980), Eur. J. Biochem., 111, 67-72.
Organisms: Rattus norvegicus
Inhibitors (-): 2,4-dinitrofluorobenzene; 5,5'-dithiobis(2-nitrobenzoate); N-ethylmaleimide; p-hydroxymercuribenzoate
Specific activity: 0.247 µmol/min/mg
Localisation: microsome
Source tissue: liver
Molecular weight: 19000 Da; 59000 Da (sedimentation coefficient)

Miyazawa, S.; Furuta, S.; Hashimoto, T. Induction of a novel long-chain acyl-CoA hydrolase in rat liver by administration of peroxisome proliferators (1981), Eur. J. Biochem., 117, 425-430.
Organisms: Rattus norvegicus
Activators (+): Acetylsalicylic acid; di(2-ethylhexyl)phthalate; ethyl p-chlorophenoxyisobutyrate
Inhibitors (-): bovine serum albumin; Triton X-100
Specific activity: 247 µmol/min/mg
Localisation: mitochondrion; peroxisome
Source tissue: liver
Subunits: tetramer (4 * 41000, SDS-PAGE)
Molecular weight: 41000 Da (4 * 41000, SDS-PAGE); 150000 Da (gel filtration)
pH optimum: 8
Purification: 1640fold

Yabusaki, K.K.; Ballou, C.E. Long-chain fatty acyl-CoA thioesterase from Mycobacterium smegmatis (1981), Methods Enzymol., 71, 242-246.
Organisms: Mycolicibacterium smegmatis
Natural substrates and products: palmitoyl-CoA + H2O -> CoA + palmitate
Substrates and products: dodecanoyl-CoA + H2O -> CoA + dodecanoate (i.e. lauroyl-CoA); hexadecanoyl-CoA + H2O -> CoA + hexadecanoate (best substrate); hexadecanoyl-CoA + H2O -> CoA + hexadecanoate (i.e. palmitoyl-CoA); octadecanoyl-CoA + H2O -> CoA + octadecanoate (i.e. stearoyl-CoA)
Inhibitors (-): 3-O-methylmannose polysaccharide; 6-O-methylglucose polysaccharide
KM: 0.00013-0.006 mM for fatty-acyl-CoA thioester; 0.005 mM for hexadecanoyl-CoA (micellar); 0.009 mM for hexadecanoyl-CoA; 0.077 mM for CoA; 0.107 mM for CoA
Specific activity: 230 µmol/min/mg
Subunits: x * 40000, SDS-PAGE; dimer (2 * 20000, gel electrophoresis)
Molecular weight: 20000 Da (2 * 20000, gel electrophoresis); 40000 Da (x * 40000, SDS-PAGE)
pH optimum: 8
Stability: ovalbumin stabilizes
Storage: 4°C in the presence of 10-20% glycerol
Purification: 8000fold

Berge, R.K.; Farstad, M. Long-chain fatty acyl-CoA hydrolase from rat liver mitochondria (1981), Methods Enzymol., 71, 234-242.
Organisms: Rattus norvegicus
Natural substrates and products: palmitoyl-CoA + H2O -> CoA + palmitate
Substrates and products: dodecanoyl-CoA + H2O -> CoA + dodecanoate (i.e. lauroyl-CoA); hexadecanoyl-CoA + H2O -> CoA + hexadecanoate (best substrate); hexadecanoyl-CoA + H2O -> CoA + hexadecanoate (i.e. palmitoyl-CoA); octadecanoyl-CoA + H2O -> CoA + octadecanoate (i.e. stearoyl-CoA); oleoyl-CoA + H2O -> CoA + oleate; tetradecanoyl-CoA + H2O -> CoA + tetradecanoate (i.e. myristoyl-CoA)
Activators (+): bovine serum albumin
KM: 0.00013-0.006 mM for fatty-acyl-CoA thioester; 0.008 mM for hexadecanoyl-CoA
Specific activity: 1695 µmol/min/mg
Localisation: mitochondrion
Source tissue: liver
Molecular weight: 19000 Da
pH optimum: 7.5-8
Stability: glycerol and palmitoyl-CoA stabilize
Storage: -20°C over 1 month
Purification: 706fold

Berge, R.K.; Slinde, E.; Farstad, M. Variations in the activity of microsomal palmitoyl-CoA hydrolase in mixed micelle solutions of palmitoyl-CoA and non-ionic detergents of the Triton X series (1981), Biochim. Biophys. Acta, 666, 25-35.
Organisms: Rattus norvegicus
Natural substrates and products: palmitoyl-CoA + H2O -> CoA + palmitate
Substrates and products: hexadecanoyl-CoA + H2O -> CoA + hexadecanoate (i.e. palmitoyl-CoA)
Activators (+): bovine serum albumin (a small amount activates the hydrolase); Lipids (activate); Triton X-100; Triton X-35; Triton X-405
Inhibitors (-): bovine serum albumin (a high amount inhibits the hydrolase); KCl (inhibits at high concentrations); NaCl (inhibits at high concentrations); Triton X-100; Triton X-35; Triton X-405
Specific activity: 0.205 µmol/min/mg
Localisation: microsome; peroxisome
Source tissue: liver

Berge, R.K.; Hagen, L.E.; Farstad, M. Isolation of palmitoyl-CoA hydrolases from human blood platelets (1981), Biochem. J., 199, 639-547.
Organisms: Homo sapiens
Natural substrates and products: palmitoyl-CoA + H2O -> CoA + palmitate
Substrates and products: hexadecanoyl-CoA + H2O -> CoA + hexadecanoate (i.e. palmitoyl-CoA)
Activators (+): bovine serum albumin
Localisation: cytosol
Source tissue: blood platelet
Molecular weight: 24000 Da (gel filtration); 40000 Da (gel filtration); 70000 Da (gel filtration)
Stability: glycerol and palmitoyl-CoA stabilize
Storage: -70°C, 1 week
Purification: 22fold

Akao, T.; Kusaka, T.; Kobashi, K. Two esterases released from Mycobacterium smegmatis for the hydrolysis of long chain acyl-CoAs and Tween (1981), J. Biochem., 90, 1661-1669.
Organisms: Mycolicibacterium smegmatis
Natural substrates and products: palmitoyl-CoA + H2O -> CoA + palmitate
Substrates and products: acyl-CoA + H2O -> CoA + a carboxylate (long-chain fatty-acyl-CoA); arachidonoyl-CoA + H2O -> CoA + arachidonate; dodecanoyl-CoA + H2O -> CoA + dodecanoate (i.e. lauroyl-CoA); eicosanoyl-CoA + H2O -> CoA + eicosanoate; hexadecanoyl-CoA + H2O -> CoA + hexadecanoate (i.e. palmitoyl-CoA); monoolein + H2O -> oleate + glycerol; octadecanoyl-CoA + H2O -> CoA + octadecanoate (i.e. stearoyl-CoA); oleoyl-CoA + H2O -> CoA + oleate; tetradecanoyl-CoA + H2O -> CoA + tetradecanoate (i.e. myristoyl-CoA)
Inhibitors (-): Ca2+; diisopropylfluorophosphate (1 mM inhibits activity completely); Mg2+; papain; SDS; Triton X-100; Trypsin
KM: 0.0004 mM for eicosanoyl-CoA; 0.005 mM for oleoyl-CoA; 0.0062 mM for hexadecanoyl-CoA; 0.0066 mM for tetradecanoyl-CoA; 0.0077 mM for dodecanoyl-CoA; 0.047 mM for hexadecanoyl-CoA
Specific activity: 219 µmol/min/mg
Subunits: x * 42000, SDS-PAGE
Molecular weight: 40000 Da (gel filtration); 42000 Da (x * 42000, SDS-PAGE)
pH optimum: 8-9
Thermal stability: 37 °C

Berge, R.K.; Bakke, O.M.; Farstad, M.; Aarsland, A. Subcellular distributions of lipid-metabolizing enzymes in rat liver after treatment with tiadenol, clofibrate and phenobarbital (1981), Biochem. Soc. Trans., 9, 576.
Organisms: Rattus norvegicus
Natural substrates and products: palmitoyl-CoA + H2O -> CoA + palmitate
Substrates and products: hexadecanoyl-CoA + H2O i.e. palmitoyl-CoA; products: CoA + hexadecanoate; palmitoyl-CoA + H2O -> CoA + palmitate
Activators (+): Clofibrate 2-3fold enhancement of activity; Phenobarbital 2-3fold enhancement of activity; tiadenol produces a 7-9fold increase of the total activity
Localisation: cytosol; endoplasmic reticulum; microsome; mitochondrion; peroxisome
Source tissue: liver

Boyce, S.G.; Luecking, D.R. Purification and characterization of long-chain acyl coenzyme A thioesterase from Rhodopseudomonas sphaeroides (1984), Biochemistry, 23, 141-147.
Organisms: Cereibacter sphaeroides
Natural substrates and products: palmitoyl-CoA + H2O -> CoA + palmitate
Substrates and products: dodecanoyl-CoA + H2O -> CoA + dodecanoate (i.e. lauroyl-CoA); hexadecanoyl-CoA + H2O -> CoA + hexadecanoate (i.e. palmitoyl-CoA); linolenoyl-CoA + H2O -> CoA + linolenoate; linoleoyl-CoA + H2O -> CoA + linoleate; myristoleoyl-CoA + H2O -> myristoleoate + CoA; myristoyl-CoA + H2O -> CoA + myristate; n-butyryl-CoA + H2O -> CoA + n-butanoate; octadecanoyl-CoA + H2O -> CoA + octadecanoate (i.e. stearoyl-CoA); oleoyl-CoA + H2O -> CoA + oleate; palmitoleoyl-CoA + H2O -> CoA + palmitoleoate; tetradecanoyl-CoA + H2O -> CoA + tetradecanoate (i.e. myristoyl-CoA); vaccenoyl-CoA + H2O -> CoA + vaccenoate
Inhibitors (-): diisopropylfluorophosphate (0.01 mM inhibits)
KM: 0.0000158 mM for hexadecanoyl-CoA; 0.00084 mM for vaccenoyl-CoA; 0.0014 mM for linoleoyl-CoA; 0.00162 mM for oleoyl-CoA; 0.00186 mM for hexadecanoyl-CoA; 0.0046 mM for myristoleoyl-CoA; 0.00786 mM for linolenoyl-CoA; 0.00867 mM for tetradecanoyl-CoA; 0.04468 mM for dodecanoyl-CoA
Specific activity: 67.5 µmol/min/mg
Subunits: dimer (2 * 12500, SDS-PAGE)
Molecular weight: 12500 Da (2 * 12500, SDS-PAGE); 22400 Da (gel filtration, thioesterase I); 24000 Da (gel filtration, sedimentation velocity)
pH optimum: 8
Stability: glycerol and palmitoyl-CoA stabilize
Storage: -20°C over 1 month
Purification: 10000fold

Murphy, D.J.; Mukherjee, K.D.; Latzko, E.; Woodrow, I.E. Solubilization, purification and kinetic properties of three membrane-bound long-chain acyl-coenzyme-A thioesterases from microsomes of photosynthetic tissue (1984), Eur. J. Biochem., 142, 43-48.
Organisms: Pisum sativum
Natural substrates and products: palmitoyl-CoA + H2O -> CoA + palmitate
Substrates and products: hexadecanoyl-CoA + H2O -> CoA + hexadecanoate (i.e. palmitoyl-CoA); octadecanoyl-CoA + H2O -> CoA + octadecanoate (i.e. stearoyl-CoA); oleoyl-CoA + H2O -> CoA + oleate
Inhibitors (-): Ca2+
Localisation: chloroplast; microsome; outer membrane
Source tissue: leaf
Molecular weight: 28000 Da (gel filtration, thioesterase I); 139000 Da (gel filtration, thioesterase III); 140000 Da (gel filtration, thioesterase II)
Purification: 100fold, thioesterase II; 280fold, thioesterase III; 4600fold, thioesterase I